One subsystem of Casini2022 - genome scale metabolic model (iMTD22IC) of Methanothermobacter thermautotrophicus Delta H (BioModels MODEL2211290001), a genome-scale metabolic model of Methanothermobacter thermautotrophicus str. Delta H: 23 reactions and 8 genes.

- Biotin, Vitamin H, Coenzyme R [extracellular] + Extracellular proton, H+_e [extracellular] <=> Biotin, Vitamin H, Coenzyme R [cytosol] + Intracellular proton, H+_c [cytosol]. BioY:symporter of biotin into the cell, encoded by ISG35_04265.
- L-Cysteine [extracellular] + Extracellular proton, H+_e [extracellular] <=> L-Cysteine [cytosol] + Intracellular proton, H+_c [cytosol]. L cysteine reversible transport via proton symport, no gene assigned.
- Extracellular proton, H+_e [extracellular] + Phenylacetic acid, phenylacetate (extracellular) [extracellular] <=> Intracellular proton, H+_c [cytosol] + Phenylacetic acid, phenylacetate (cytosol) [cytosol]. phenylacetate transport in via proton symporter, no gene assigned.
- Extracellular proton, H+_e [extracellular] + 4-Hydroxyphenylacetate (Extracellular) [extracellular] <=> Intracellular proton, H+_c [cytosol] + 4-Hydroxyphenylacetate (cytosol) [cytosol]. Hydroxyphenylacetate transport in via proton symporter, no gene assigned.
- Extracellular proton, H+_e [extracellular] + Indole-3-acetate, Indole-3-acetic acid, (Indol-3-yl)acetate (extracellular) [extracellular] <=> Intracellular proton, H+_c [cytosol] + Indole-3-acetate, Indole-3-acetic acid, (Indol-3-yl)acetate [cytosol]. Indole-3-acetate transport via proton symport, no gene assigned.
- Acetate (extracellular [extracellular] + Extracellular proton, H+_e [extracellular] <=> Acetate [cytosol] + Intracellular proton, H+_c [cytosol]. SatP/ADY2: Acetate reversible transport via proton symport, encoded by ISG35_00970.
- Extracellular proton, H+_e [extracellular] + 5-Aminolevulinate (extracellular), 5-amino-4-oxopentanoate, 5-amino-4-oxo-pentanoic acid, 5-amino-levulinic acid [extracellular] <=> 5-Aminolevulinate, 5-amino-4-oxopentanoate, 5-amino-4-oxo-pentanoic acid, 5-amino-levulinic acid [cytosol] + Intracellular proton, H+_c [cytosol]. 5 Aminolevulinate transport in via proton symport, no gene assigned.
- Extracellular proton, H+_e [extracellular] + 4-Aminobenzoate, AB, 4-aminobenzoic acid (extracellular) [extracellular] <=> 4-Aminobenzoate, AB, 4-aminobenzoic acid [cytosol] + Intracellular proton, H+_c [cytosol]. 4-Aminobenzoate transport via symport, no gene assigned.
- formate (extracellular) [extracellular] + Extracellular proton, H+_e [extracellular] <=> formate [cytosol] + Intracellular proton, H+_c [cytosol]. Formate transport via diffusion (or FdhC when in the genome), no gene assigned.
- 2-deoxy-D-glucose, 2-deoxyglucose [extracellular] <=> 2-deoxy-D-glucose, 2-deoxyglucose [cytosol]. transport of 2-deoxyglucose, no gene assigned.
- Nitrogen, dinitrogen [extracellular] <=> Nitrogen, dinitrogen [cytosol]. transport of nitrogen, no gene assigned.
- Sodium cation, Na+_e [extracellular] + L-Proline [extracellular] <=> Sodium cation, Na+_c [cytosol] + L-Proline [cytosol]. PutP: Na+/Proline-L symporter, encoded by ISG35_08895.
- Ammonia [extracellular] <=> Ammonia [cytosol]. Ammonia Transporter (often listed as NH4t), encoded by ISG35_03065 or ISG35_03075.
- water [extracellular] <=> water [cytosol]. H2O transport via diffusion, no gene assigned.
- Hydrogen sulfide [cytosol] <=> Hydrogen sulfide (extracellular) [extracellular]. H2s transport (diffusion), no gene assigned.
- carbon monoxide (extracellular) [extracellular] <=> carbon monoxide [cytosol]. CO transporter via diffusion, no gene assigned.
- Pyruvate (extracellular) [extracellular] <=> Pyruvate [cytosol]. Pyruvate transport in via diffusion, no gene assigned.
- Fumarate, Fumaric acid [cytosol] => Fumarate, Fumaric acid (extracellular) [extracellular]. Fumarate transport via diffusion (reversible), no gene assigned.
- Succinate [cytosol] => Succinate (extracellular) [extracellular]. Succinate transport via diffusion, no gene assigned.
- ATP [cytosol] + water [cytosol] + Cu+2, Cu++, cupric ion, cupric copper, Cu(II) [extracellular] => ADP [cytosol] + Cu+2, Cu++, cupric ion, cupric copper, Cu(II) [cytosol] + Intracellular proton, H+_c [cytosol] + Phosphate [cytosol]. CopB: Copper transport via ABC system (import) (EC 3.6.3.4), encoded by ISG35_03520 or ISG35_07335.
- ATP [cytosol] + Cu+2, Cu++, cupric ion, cupric copper, Cu(II) [cytosol] + water [cytosol] => ADP [cytosol] + Intracellular proton, H+_c [cytosol] + Phosphate [cytosol] + Cu+2, Cu++, cupric ion, cupric copper, Cu(II) [extracellular]. CopB: Copper export via ATPase (EC 3.6.3.4), encoded by ISG35_03520 or ISG35_07335.
- ATP [cytosol] + Cadmium (cytosol) [cytosol] + water [cytosol] => ADP [cytosol] + Intracellular proton, H+_c [cytosol] + Phosphate [cytosol] + Cadmium (extracellular) [extracellular]. CopA: cadmium transport out via ABC system (EC 7.2.2.21), encoded by ISG35_01895 or ISG35_07335.
- ATP [cytosol] + Cadmium (extracellular) [extracellular] + water [cytosol] => ADP [cytosol] + Intracellular proton, H+_c [cytosol] + Phosphate [cytosol] + Cadmium (cytosol) [cytosol]. CopA: cadmium transport in via ABC system (EC 7.2.2.21), encoded by ISG35_01895 or ISG35_07335.

Subsystem: Transport reaction